EC 2.7.11.21: polo kinase (BRENDA) (part 10 of 15)

Localisation (continued):
- kinetochore; Saccharomyces cerevisiae, Homo sapiens, Xenopus laevis, Drosophila melanogaster, Mus musculus [Rancati 2005, Sumara 2004, Ahonen 2005, Cheng 2003, Glover 2005, Lee 2003, Lenart 2007, Brennan 2007, Burkard 2007, Park 2008, Chi 2008, Lu 2008, O'Connor 2015, Park 2015, Lera 2016, Olafsson 2020]
- kinetochore (BubR1 colocalizes with Plk1 at kinetochores of unaligned chromosomes); Homo sapiens [Matsumura 2007]
- kinetochore (Plk1 expressed during G2 and mitosis); Homo sapiens [Zimmerman 2007]
- kinetochore (Plk1s accumulation depends on its own activity, activity is required for maintaining kinetochore function); Homo sapiens [Lenart 2007]
- kinetochore (kinetochore localization of BubR1 and Plk1 is important for BubR1 hyperphosphorylation); Homo sapiens [Elowe 2007]
- kinetochore (localizes to kinetochores during prophase and metaphase); Homo sapiens [Dai 2007]
- kinetochore (rapidly accumulates at kinetochores, appears to be partially released once all chromosomes are properly congressed at the metaphase plate); Homo sapiens [Randall 2007]
- kinetochore (the enzyme localizes to prometaphase kinetochores and is reduced at metaphase kinetochores); Homo sapiens [Liu 2012]
- microtubule; Sus scrofa, Drosophila melanogaster [Yao 2003, Archambault 2008]
- microtubule (at anaphase onset, Plk1 redistributes onto equatorial microtubule bundles that define the spindle midzone or central spindle, and remain tightly associated with these microtubules during midbody formation and completion of cytokinesis); Homo sapiens [Randall 2007]
- microtubule (enzyme is located at and required for microtubule assembly); Rattus norvegicus [Fan 2003]
- mitotic spindle; Homo sapiens [Johmura 2011]
- mitotic spindle (during mitosis); Homo sapiens [Xie 2005]
- nuclear envelope (meiotic chromosome pairing centers localize PLK-2 to the nuclear envelope); Caenorhabditis elegans [Labella 2011]
- nucleolus; Saccharomyces cerevisiae, Homo sapiens, Mus musculus [Visintin 2003, Andrysik 2010]
- nucleolus (Plk3, as long as the nucleolus is intact, and is undetectable during mitosis); Homo sapiens [Zimmerman 2007]
- nucleoplasm (nucleocytoplasmic space of mitotic cells); Homo sapiens [Sumara 2004]
- nucleus; Candida albicans, Saccharomyces cerevisiae, Drosophila melanogaster, Homo sapiens [Bachewich 2003, Lee 2003, Xiang 2007, Nakashima 2008, Rodriguez-Rodriguez 2016, Huang 2015, Park 2015, Ritter 2016, Pintard 2018]
- nucleus (Plk1 localizes to several mitotic structures, including centrosomes, chromosome arms, kinetochores and the anaphase spindle midzone); Homo sapiens [Lera 2016]
- nucleus (speckled domains inside the nucleus); Homo sapiens [Wang 2009]
- nucleus (the nuclear localization sequence is 48RSRRRYVRGR57); Homo sapiens [Ando 2004]
- pronucleus (after fertilization, female and male); Sus scrofa [Yao 2003]
- spindle; Saccharomyces cerevisiae, Homo sapiens, Drosophila melanogaster, Mus musculus [Rancati 2005, Ahonen 2005, Dai 2007, Lenart 2007, Yuan 2007, Brennan 2007, Garcia-Alvarez 2007, Park 2008, Archambault 2008, Chi 2008, Lu 2008, Crasta 2008, Tamura 2009, Xiang 2007]
- spindle (Plk1 is expressed during G2 and mitosis at the spindle pole and spindle midzone); Homo sapiens [Zimmerman 2007]
- spindle (by anaphase, PLK1 relocates from the centrosome to the central spindle while HsCdc14A is still at centrosome); Homo sapiens [Yuan 2007]
- spindle (central); Homo sapiens [Cheng 2003]
- spindle (co-localization at the central spindle with Pavarotti, a kinesin-related motor protein); Homo sapiens [Xie 2005]
- spindle (localizes to spindle poles during prophase and metaphase); Homo sapiens [Dai 2007]
- spindle (mid); Homo sapiens [Sumara 2004]
- spindle (mid zone of the central spindle); Drosophila melanogaster [Glover 2005]
- spindle (middle region, at anaphase-telophase I and anaphase-telophase II stages); Sus scrofa, Rattus norvegicus [Yao 2003, Fan 2003]
- spindle (rapidly accumulates at spindle poles); Homo sapiens [Randall 2007]
- spindle (spindle pole body); Schizosaccharomyces pombe, Saccharomyces cerevisiae [Mulvihill 2002, Reynolds 2003, Petersen 2005, Rawal 2016]
- spindle (unseparated); Candida albicans [Bachewich 2003]
- spindle microtubule; Sus scrofa [Yao 2003]
- spindle pole; Homo sapiens, Schizosaccharomyces pombe, Drosophila melanogaster [Sumara 2004, Ahonen 2005, MacIver 2003, Glover 2005]
- spindle pole (after germinal vesicle breakdown, at metaphase I stage, and in MII spindle pole); Sus scrofa, Rattus norvegicus [Yao 2003, Fan 2003]
- spindle pole body (recruitment to); Schizosaccharomyces pombe [Xie 2005]
- spindle pole body (unseparated); Candida albicans [Bachewich 2003]

Source tissue:
- during embryonic development, the mRNA is expressed in all tissues examined, whereas in adult tissues, expression is limited to thymus and ovaries; Mus musculus [Hamanaka 1994]
- enzyme quantity is stable during meiotic maturation; Sus scrofa, Rattus norvegicus [Yao 2003, Fan 2003]
- mutants Cdc5-T238A and Cdc5-ad variants, as well as the wild-type protein, were detectable in late S and G2/M phases, but not in late G1 and early S, mirroring the expression of the CDK1-cyclin Clb2; Saccharomyces cerevisiae [Rawal 2016]
- no PLK transcripts are found in normal adult lung, brain, heart, liver, kidney, skeletal muscle, and pancreas, resting peripheral lymphocytes do not express the gene at all. Primary cultures of human peripheral macrophages, which are not dividing under the culture conditions applied, showed very little or no PLK mRN; Homo sapiens [Holtrich 1994]
- 8505C cell (anaplastic thyroid carcinoma cell line); Homo sapiens [Nappi 2009]
- A-253 cell (squamous A-253 cell); Homo sapiens [Schmit 2009]
- A-431 cell; Homo sapiens [Keppner 2010]
- A-431 cell (squamous A-431 cell); Homo sapiens [Schmit 2009]
- A-549 cell; Homo sapiens [Ruan 2004, Emmitte 2009]
- A-549 cell (NSCLC line A549); Homo sapiens [Gilmartin 2009]
- ACT-1 cell (anaplastic thyroid carcinoma cell line); Homo sapiens [Nappi 2009]
- acute lymphoblastic leukemia cell; Homo sapiens [Uckun 2010]
- adult; Schistosoma mansoni [Long 2016]
- basal cell carcinoma cell; Homo sapiens [Schmit 2009]
- BIC-1 cell; Homo sapiens [Sato 2006]
- blastocyst; Mus musculus [Lu 2008]
- bloodstream form; Trypanosoma brucei [Hammarton 2007]
- brain; Homo sapiens, Mus musculus [Sato 2006, Park 2009]
- breast; Homo sapiens [Chopra 2010]
- BT-20 cell; Homo sapiens [Uckun 2010]
- C666-1 cell; Homo sapiens [Shi 2010]
- CAL-62 cell (anaplastic thyroid carcinoma cell line); Homo sapiens [Nappi 2009]
- carcinoma cell; Homo sapiens [Liu 2015]
- carcinoma cell (increased requirement for Plk1 in comparison to normal cells); Homo sapiens [Randall 2007]
- cell culture; Xenopus laevis [Ahonen 2005]
- CFPAC-1 cell; Homo sapiens [Ahonen 2005]
- chronic myeloid leukemia cell; Homo sapiens [Gleixner 2010]
- Colo-205 cell; Homo sapiens [Emmitte 2009, Gilmartin 2009]
- colon; Homo sapiens, Mus musculus [Holtrich 1994, Chopra 2010, Park 2009]
- cystocyte; Drosophila melanogaster [Xiang 2007]
- Detroit 562 cell; Homo sapiens [Keppner 2010]
- diffuse large B-cell lymphoma cell; Homo sapiens [Liu 2008]
- DU-145 cell; Homo sapiens [Wu 2016]
- egg; Xenopus laevis, Xenopus sp., Mus musculus [Ahonen 2005, Clarke 2005, Nishiyama 2006a, Xie 2005, Hansen 2006, Nishiyama 2006b, Zhang 2007]
- embryo; Caenorhabditis elegans, Mus musculus, Sus scrofa, Drosophila melanogaster [Chase 2000a, Fode 1994, Yao 2003, Glover 2005, Nishi 2008, Archambault 2008, Lu 2008]
- embryo (early); Rattus norvegicus [Fan 2003]
- embryo (one-cell stage embryos, both the protein and the mRNA of Plk1 are uniformly distributed, but the kinase activity of Plk1 increases at G2/M phase and decreases at the end of M phase); Mus musculus [Zhang 2007]
- embryonic fibroblast; Mus musculus, Homo sapiens [Holland 2012]
- epidermis (skin epidermis); Homo sapiens [Wang 2009]
- esophageal cancer cell (is highly expressed, on average 2.7-fold higher mRNA expression levels than in normal organs excluding testis, promoter activity 18.9 higher than in normal lung and renal cells); Homo sapiens [Sato 2006]
- fibroblast; Homo sapiens [Warnke 2004]
- FLO-1 cell; Homo sapiens [Sato 2006]
- germ cell (germinal cell of schistosome); Schistosoma mansoni [Long 2010]
- germarium; Drosophila melanogaster [Xiang 2007]
- HCT-115 cell; Homo sapiens [Keppner 2010]
- HCT-116 cell; Homo sapiens [Hanan 2008, Emmitte 2009, Gilmartin 2009, Sillibourne 2010]
- heart; Homo sapiens, Mus musculus [Sato 2006, Park 2009]
- HEK-293 cell; Homo sapiens [Andrysik 2010, Bowers 2013]
- HEK-293T cell; Homo sapiens [Eckerdt 2005, Yuan 2007, Nishi 2008, Vitour 2009]
- HeLa cell; Homo sapiens [Warnke 2004, Sumara 2004, Ahonen 2005, Nakajima 2003, Zhang 2005, Dai 2007, Lenart 2007, Plyte 2007, Elowe 2007, Matsumura 2007, Yuan 2007, Brennan 2007, Higashimoto 2008, Chi 2008, Keppner 2010, Keppner 2009, Wang 2009, Sillibourne 2010, Park 2009, Liu 2012, Liu 2015, Benada 2015, Park 2015, Lera 2016, Ritter 2016]
- HeLa cell; further papers [Pintard 2018]
- HeLa GFP-histone H2B cell; Homo sapiens [Matsumura 2007]
- HeLa-S3 cell; Homo sapiens [Eckerdt 2005, Matsumura 2007]
- HFOB 1.19 cell (osteoblast cell); Homo sapiens [Duan 2010]
- HK-1 cell; Homo sapiens [Shi 2010]
- HOB-c cell (osteoblast cell); Homo sapiens [Duan 2010]
- HT-1080 cell; Homo sapiens [Tamura 2009]
- HT-29 cell; Homo sapiens [Emmitte 2009, Gilmartin 2009, Keppner 2010]
- hTERT-RPE1 cell; Homo sapiens [Pintard 2018]
- intestine; Mus musculus [Park 2009]
- JURKAT cell; Homo sapiens [Liu 2008, Liu 2010]
- K-562 cell; Homo sapiens [Gleixner 2010]
- KE-37 cell; Homo sapiens [Sillibourne 2010]
- KE-37 cell (leukemic cell line); Homo sapiens [Warnke 2004]
- KHOS cell (osteosarcoma cell line); Homo sapiens [Duan 2010]
- kidney; Homo sapiens, Mus musculus [Sato 2006, Park 2009]
- LAPC-4 cell; Homo sapiens [Wu 2016]
- larva; Drosophila melanogaster, Caenorhabditis elegans [Llamazares 1991, Glover 2005, Nishi 2008, Archambault 2008, Carmena 2014]
- liver; Homo sapiens, Mus musculus [Sato 2006, Park 2009]
- LLC-PK cell; Homo sapiens [Ahonen 2005]
- LN-229 cell; Homo sapiens [Keppner 2010]
- LNCaP cell; Homo sapiens [Wu 2016]
- LNCAP-C4-2B cell; Homo sapiens [Wu 2016]
- lung; Homo sapiens, Mus musculus [Sato 2006, Chopra 2010, Park 2009]
- lung cancer cell (Plk1); Homo sapiens [Xie 2005]
- lung cancer cell (expression appears to be down-regulated in lung carcinomas); Homo sapiens [Li 1996]
- lung fibroblast; Homo sapiens [Chun 2010]
- lymphoma cell (peripheral T cell lymphoma); Homo sapiens [Liu 2008]
- lymphoma cell line; Homo sapiens [Liu 2010]
- macrophage (transition of monocytes from peripheral blood to matrix bound macrophages is accompanied by increasing levels of Fnk with time in culture); Homo sapiens [Holtrich 2000]
- MCF-10A cell; Homo sapiens [Zimmerman 2007]
- MCF-10A cell (Plk3 accumulates by serum starvation, at a point in the cell cycle commonly referred to as G0); Homo sapiens [Zimmerman 2007]
- MCF-7 cell; Homo sapiens [Gilmartin 2009, Keppner 2010, Vitour 2009]
- MDA-MB-231 cell; Homo sapiens [Gilmartin 2009]
- MDA-MB-468 cell; Homo sapiens [Gilmartin 2009]
- mitotic cell (Plk1 abundance and kinase activity are strongly upregulated at the G2/M transition, reach a peak during mitosis, and are downregulated by the subsequent G1 phase, albeit with slower kinetics than Cdk1/cyclin B activity, which falls acutely at anaphase onset); Homo sapiens [Randall 2007]
- MV-522 cell; Homo sapiens [Gilmartin 2009]
- MX-1 cell; Homo sapiens [Emmitte 2009, Gilmartin 2009]
- NALM-6 cell; Homo sapiens [Uckun 2010]
- nasopharyngeal carcinoma cell (NPC biopsy block); Homo sapiens [Shi 2010]
- nasopharyngeal carcinoma cell (screening of a lambdagt 10 library, full-length construct); Homo sapiens [Vitour 2009]
- NCI-H460 cell; Homo sapiens [Gilmartin 2009]
- NCI/ADR-RES cell; Homo sapiens [Benoit 2010]
- neuroblast; Drosophila melanogaster [Llamazares 1991, Archambault 2008, Carmena 2014]
- neuroblastoma cell; Homo sapiens [Ando 2004, Xiao 2016]
- NHBE cell; Homo sapiens [Sato 2006]
- NHEK cell; Homo sapiens [Schmit 2009]
- NHOst cell (osteoblast cell); Homo sapiens [Duan 2010]
- OCUT-1 cell (anaplastic thyroid carcinoma cell line); Homo sapiens [Nappi 2009]
- OE-33 cell; Homo sapiens [Sato 2006]
- olfactory mucosa; Mus musculus [Fode 1994]
- oocyte; Caenorhabditis elegans, Sus scrofa, Mus musculus, Drosophila melanogaster [Chase 2000a, Yao 2003, Zhang 2007, Xiang 2007]
- oocyte (maturing, after activation); Rattus norvegicus [Fan 2003]
- OSA-344 cell (osteosarcoma cell line); Homo sapiens [Duan 2010]
- ovary; Homo sapiens, Mus musculus [Chopra 2010, Park 2009]
- ovary (during embryonic development, the mRNA is expressed in all tissues examined, whereas in adult tissues, expression is limited to thymus and ovaries); Mus musculus [Hamanaka 1994]
- OVCAR-8 cell; Homo sapiens [Benoit 2010]
- P3/NS1/1-Ag4.1 cell; Mus musculus [Draghetti 2009]
- pancreas; Homo sapiens, Mus musculus [Chopra 2010, Park 2009]
- PC-3 cell; Homo sapiens [Garcia-Alvarez 2007, Keppner 2010, Sillibourne 2010, Wu 2016]
- placenta; Homo sapiens [Holtrich 1994]
- procyclic form; Trypanosoma brucei [Hammarton 2007]
- prostate; Homo sapiens [Chopra 2010]
- prostate epithelium cell; Homo sapiens [Wu 2016]
- prostate gland cancer cell; Homo sapiens [Wu 2016]
- RAJI cell; Homo sapiens [Liu 2008, Liu 2010]
- renal epithelium cell line; Homo sapiens [Sato 2006]
- respiratory mucosa; Mus musculus [Fode 1994]
- retina; Mus musculus [Andrysik 2010]
- retinal pigment epithelium; Homo sapiens [Randall 2007, Burkard 2007]
- RKO cell; Homo sapiens [Pintard 2018]
- RWPE-1 cell; Homo sapiens [Wu 2016]

References:
[Holtrich 2000] Holtrich, U.; Wolf, G.; Yuan, J.; Bereiter-Hahn, J.; Karn, T.; Weiler, M.; Kauselmann, G.; Rehli, M.; Andreesen, R.; Kaufmann, M.; Kuhl, D.; Strebhardt, K. Adhesion induced expression of the serine/threonine kinase Fnk in human macrophages (2000), Oncogene, 19, 4832-4839.
[Li 1996] Li, B.; Ouyang, B.; Pan, H.; Reissmann, P.T.; Slamon, D.J.; Arceci, R.; Lu, L.; Dai, W. Prk, a cytokine-inducible human protein serine/threonine kinase whose expression appears to be down-regulated in lung carcinomas (1996), J. Biol. Chem., 271, 19402-19408.
[Chase 2000a] Chase, D.; Serafinas, C.; Ashcroft, N.; Kosinski, M.; Longo, D.; Ferris, D.K.; Golden, A. The polo-like kinase PLK-1 is required for nuclear envelope breakdown and the completion of meiosis in Caenorhabditis elegans (2000), Genesis, 26, 26-41.
[Llamazares 1991] Llamazares, S.; Moreira, A.; Tavares, A.; et al. Polo encodes a protein kinase homolog required for mitosis in Drosophila (1991), Genes Dev., 5, 2153-2165.
[Holtrich 1994] Holtrich, U.; Wolf, G.; Brauninger, A.; Karn, T.; Bohme, B.; Rubsamen-Waigmann, H.; Strebhardt, K. Induction and down-regulation of PLK, a human serine/threonine kinase expressed in proliferating cells and tumors (1994), Proc. Natl. Acad. Sci. USA, 91, 1736-1740.
[Hamanaka 1994] Hamanaka, R.; Maloid, S.; Smith, M.R.; O'Connell, C.D.; Longo, D.L.; Ferris, D.K. Cloning and characterization of human and murine homologues of the Drosophila polo serine-threonine kinase (1994), Cell Growth Differ., 5, 249-257.
[Fode 1994] Fode, C.; Motro, B.; Yousefi, S.; Heffernan, M.; Dennis, J.W. Sak, a murine protein-serine/threonine kinase that is related to the Drosophila polo kinase and involved in cell proliferation (1994), Proc. Natl. Acad. Sci. USA, 91, 6388-6392.
[Rancati 2005] Rancati, G.; Crispo, V.; Lucchini, G.; Piatti, S. Mad3/BubR1 phosphorylation during spindle checkpoint activation depends on both Polo and Aurora kinases in budding yeast (2005), Cell Cycle, 4, 972-980.
[Yao 2003] Yao, L.J.; Fan, H.Y.; Tong, C.; Chen, D.Y.; Schatten, H.; Sun, Q.Y. Polo-like kinase-1 in porcine oocyte meiotic maturation, fertilization and early embryonic mitosis (2003), Cell. Mol. Biol., 49, 399-405.
[Warnke 2004] Warnke, S.; Kemmler, S.; Hames, R.S.; Tsai, H.L.; Hoffmann-Rohrer, U.; Fry, A.M.; Hoffmann, I. Polo-like kinase-2 is required for centriole duplication in mammalian cells (2004), Curr. Biol., 14, 1200-1207.
[Sumara 2004] Sumara, I.; Gimenez-Abian, J.F.; Gerlich, D.; Hirota, T.; Kraft, C.; de la Torre, C.; Ellenberg, J.; Peters, J.M. Roles of polo-like kinase 1 in the assembly of functional mitotic spindles (2004), Curr. Biol., 14, 1712-1722.
[Ahonen 2005] Ahonen, L.J.; Kallio, M.J.; Daum, J.R.; Bolton, M.; Manke, I.A.; Yaffe, M.B.; Stukenberg, P.T.; Gorbsky, G.J. Polo-like kinase 1 creates the tension-sensing 3F3/2 phosphoepitope and modulates the association of spindle-checkpoint proteins at kinetochores (2005), Curr. Biol., 15, 1078-1089.
[Clarke 2005] Clarke, A.S.; Tang, T.T.; Ooi, D.L.; Orr-Weaver, T.L. POLO kinase regulates the Drosophila centromere cohesion protein MEI-S332 (2005), Dev. Cell, 8, 53-64.
[Cheng 2003] Cheng, K.Y.; Lowe, E.D.; Sinclair, J.; Nigg, E.A.; Johnson, L.N. The crystal structure of the human polo-like kinase-1 polo box domain and its phospho-peptide complex (2003), EMBO J., 22, 5757-5768.
[Nishiyama 2006a] Nishiyama, A.; Muraki, K.; Saito, M.; Ohsumi, K.; Kishimoto, T.; Ishikawa, F. Cell-cycle-dependent Xenopus TRF1 recruitment to telomere chromatin regulated by Polo-like kinase (2006), EMBO J., 25, 575-584.
[Ruan 2004] Ruan, Q.; Wang, Q.; Xie, S.; Fang, Y.; Darzynkiewicz, Z.; Guan, K.; Jhanwar-Uniyal, M.; Dai, W. Polo-like kinase 3 is Golgi localized and involved in regulating Golgi fragmentation during the cell cycle (2004), Exp. Cell Res., 294, 51-59.
[MacIver 2003] MacIver, F.H.; Tanaka, K.; Robertson, A.M.; Hagan, I.M. Physical and functional interactions between polo kinase and the spindle pole component Cut12 regulate mitotic commitment in S. pombe (2003), Genes Dev., 17, 1507-1523.
[Nakajima 2003] Nakajima, H.; Toyoshima-Morimoto, F.; Taniguchi, E.; Nishida, E. Identification of a consensus motif for Plk (Polo-like kinase) phosphorylation reveals Myt1 as a Plk1 substrate (2003), J. Biol. Chem., 278, 25277-25280.
[Ando 2004] Ando, K.; Ozaki, T.; Yamamoto, H.; Furuya, K.; Hosoda, M.; Hayashi, S.; Fukuzawa, M.; Nakagawara, A. Polo-like kinase 1 (Plk1) inhibits p53 function by physical interaction and phosphorylation (2004), J. Biol. Chem., 279, 25549-25561.
[Eckerdt 2005] Eckerdt, F.; Yuan, J.; Saxena, K.; Martin, B.; Kappel, S.; Lindenau, C.; Kramer, A.; Naumann, S.; Daum, S.; Fischer, G.; Dikic, I.; Kaufmann, M.; Strebhardt, K. Polo-like kinase 1-mediated phosphorylation stabilizes Pin1 by inhibiting its ubiquitination in human cells (2005), J. Biol. Chem., 280, 36575-36583.
[Zhang 2005] Zhang, W.; Fletcher, L.; Muschel, R.J. The role of polo-like kinase 1 in the inhibition of centrosome separation after ionizing radiation (2005), J. Biol. Chem., 280, 42994-42999.
[Mulvihill 2002] Mulvihill, D.P.; Hyams, J.S. Cytokinetic actomyosin ring formation and septation in fission yeast are dependent on the full recruitment of the polo-like kinase PLO1 to the spindle pole body and a functional spindle assembly checkpoint (2002), J. Cell Sci., 115, 3575-3586.
[Reynolds 2003] Reynolds, N.; Ohkura, H. Polo boxes form a single functional domain that mediates interactions with multiple proteins in fission yeast polo kinase (2003), J. Cell Sci., 116, 1377-1387.
[Bachewich 2003] Bachewich, C.; Thomas, D.Y.; Whiteway, M. Depletion of a polo-like kinase in Candida albicans activates cyclase-dependent hyphal-like growth (2003), Mol. Biol. Cell, 14, 2163-2180.
[Visintin 2003] Visintin, R.; Stegmeier, F.; Amon, A. The role of the polo kinase Cdc5 in controlling Cdc14 localization (2003), Mol. Biol. Cell, 14, 4486-4498.
[Fan 2003] Fan, H.Y.; Tong, C.; Teng, C.B.; Lian, L.; Li, S.W.; Yang, Z.M.; Chen, D.Y.; Schatten, H.; Sun, Q.Y. Characterization of polo-like kinase-1 in rat oocytes and early embryos implies its functional roles in the regulation of meiotic maturation, fertilization, and cleavage (2003), Mol. Reprod. Dev., 65, 318-329.
[Petersen 2005] Petersen, J.; Hagan, I.M. Polo kinase links the stress pathway to cell cycle control and tip growth in fission yeast (2005), Nature, 435, 507-512.
[Glover 2005] Glover, D.M. Polo kinase and progression through M phase in Drosophila: a perspective from the spindle poles (2005), Oncogene, 24, 230-237.
[Xie 2005] Xie, S.; Xie, B.; Lee, M.Y.; Dai, W. Regulation of cell cycle checkpoints by polo-like kinases (2005), Oncogene, 24, 277-286.
[Hansen 2006] Hansen, D.V.; Tung, J.J.; Jackson, P.K. CaMKII and Polo-like kinase 1 sequentially phosphorylate the cytostatic factor Emi2/XErp1 to trigger its destruction and meiotic exit (2006), Proc. Natl. Acad. Sci. USA, 103, 608-613.
[Lee 2003] Lee, B.H.; Amon, A. Role of polo-like kinase CDC5 in programming meiosis I chromosome segregation (2003), Science, 300, 482-486.
[Sato 2006] Sato, F.; Abraham, J.M.; Yin, J.; Kan, T.; Ito, T.; Mori, Y.; Hamilton, J.P.; Jin, Z.; Cheng, Y.; Paun, B.; Berki, A.T.; Wang, S.; Shimada, Y.; Meltzer, S.J. Polo-like kinase and survivin are esophageal tumor-specific promoters (2006), Biochem. Biophys. Res. Commun., 342, 465-471.
[Nishiyama 2006b] Nishiyama, A.; Ishikawa, F. Cell-cycle-dependent regulation of telomere binding proteins: roles of Polo-like kinase (2006), Cell Cycle, 5, 1403-1406.
[Zimmerman 2007] Zimmerman, W.C.; Erikson, R.L. Finding Plk3 (2007), Cell Cycle, 6, 1314-1318.
[Randall 2007] Randall, C.L.; Burkard, M.E.; Jallepalli, P.V. Polo kinase and cytokinesis initiation in Mammalian cells: harnessing the awesome power of chemical genetics (2007), Cell Cycle, 6, 1713-1717.
[Dai 2007] Dai, B.N.; Yang, Y.; Chau, Z.; Jhanwar-Uniyal, M. Polo-like kinase 1 regulates RhoA during cytokinesis exit in human cells (2007), Cell Prolif., 40, 550-557.
[Lenart 2007] Lenart, P.; Petronczki, M.; Steegmaier, M.; Di Fiore, B.; Lipp, J.J.; Hoffmann, M.; Rettig, W.J.; Kraut, N.; Peters, J.M. The small-molecule inhibitor BI 2536 reveals novel insights into mitotic roles of polo-like kinase 1 (2007), Curr. Biol., 17, 304-315.
[Plyte 2007] Plyte, S.; Musacchio, A. PLK1 inhibitors: setting the mitotic death trap (2007), Curr. Biol., 17, R280-R283.
[Elowe 2007] Elowe, S.; Huemmer, S.; Uldschmid, A.; Li, X.; Nigg, E.A. Tension-sensitive Plk1 phosphorylation on BubR1 regulates the stability of kinetochore microtubule interactions (2007), Genes Dev., 21, 2205-2219.
[Matsumura 2007] Matsumura, S.; Toyoshima, F.; Nishida, E. Polo-like kinase 1 facilitates chromosome alignment during prometaphase through BubR1 (2007), J. Biol. Chem., 282, 15217-15227.
[Yuan 2007] Yuan, K.; Hu, H.; Guo, Z.; Fu, G.; Shaw, A.P.; Hu, R.; Yao, X. Phospho-regulation of HsCdc14A By Polo-like kinase 1 is essential for mitotic progression (2007), J. Biol. Chem., 282, 27414-27423.
[Hammarton 2007] Hammarton, T.C.; Kramer, S.; Tetley, L.; Boshart, M.; Mottram, J.C. Trypanosoma brucei Polo-like kinase is essential for basal body duplication, kDNA segregation and cytokinesis (2007), Mol. Microbiol., 65, 1229-1248.
[Zhang 2007] Zhang, Z.; Su, W.H.; Feng, C.; Yu, D.H.; Cui, C.; Xu, X.Y.; Yu, B.Z. Polo-like kinase 1 may regulate G2/M transition of mouse fertilized eggs by means of inhibiting the phosphorylation of Tyr 15 of Cdc2 (2007), Mol. Reprod. Dev., 74, 1247-1254.
[Brennan 2007] Brennan, I.M.; Peters, U.; Kapoor, T.M.; Straight, A.F. Polo-like kinase controls vertebrate spindle elongation and cytokinesis (2007), PLoS ONE, 2, e409.
[Garcia-Alvarez 2007] Garcia-Alvarez, B.; de Carcer, G.; Ibanez, S.; Bragado-Nilsson, E.; Montoya, G. Molecular and structural basis of polo-like kinase 1 substrate recognition: Implications in centrosomal localization (2007), Proc. Natl. Acad. Sci. USA, 104, 3107-3112.
[Burkard 2007] Burkard, M.E.; Randall, C.L.; Larochelle, S.; Zhang, C.; Shokat, K.M.; Fisher, R.P.; Jallepalli, P.V. Chemical genetics reveals the requirement for Polo-like kinase 1 activity in positioning RhoA and triggering cytokinesis in human cells (2007), Proc. Natl. Acad. Sci. USA, 104, 4383-4388.
[Hanan 2008] Hanan, E.J.; Fucini, R.V.; Romanowski, M.J.; Elling, R.A.; Lew, W.; Purkey, H.E.; VanderPorten, E.C.; Yang, W. Design and synthesis of 2-amino-isoxazolopyridines as Polo-like kinase inhibitors (2008), Bioorg. Med. Chem. Lett., 18, 5186-5189.
[Nishi 2008] Nishi, Y.; Rogers, E.; Robertson, S.M.; Lin, R. Polo kinases regulate C. elegans embryonic polarity via binding to DYRK2-primed MEX-5 and MEX-6 (2008), Development, 135, 687-697.
[Park 2008] Park, C.J.; Park, J.E.; Karpova, T.S.; Soung, N.K.; Yu, L.R.; Song, S.; Lee, K.H.; Xia, X.; Kang, E.; Dabanoglu, I.; Oh, D.Y.; Zhang, J.Y.; Kang, Y.H.; Wincovitch, S.; Huffaker, T.C.; Veenstra, T.D.; McNally, J.G.; Lee, K.S. Requirement for the budding yeast polo kinase Cdc5 in proper microtubule growth and dynamics (2008), Eukaryot. Cell, 7, 444-453.
[Archambault 2008] Archambault, V.; Davino, P.P.; Deery, M.J.; Lilley, K.S.; Glover, D.M. Sequestration of Polo kinase to microtubules by phosphopriming-independent binding to Map205 is relieved by phosphorylation at a CDK site in mitosis (2008), Genes Dev., 22, 2707-2720.
[Higashimoto 2008] Higashimoto, T.; Chan, N.; Lee, Y.K.; Zandi, E. Regulation of IKK by phosphorylation of gamma binding domain of Ikappa Ba kinase beta by polo-like kinase 1 (2008), J. Biol. Chem., 283, 35354-35367.
[Chi 2008] Chi, Y.H.; Haller, K.; Ward, M.D.; Semmes, O.J.; Li, Y.; Jeang, K.T. Requirements for protein phosphorylation and the kinase activity of polo-like kinase 1 (Plk1) for the kinetochore function of mitotic arrest deficiency protein 1 (Mad1) (2008), J. Biol. Chem., 283, 35834-35844.
[Lu 2008] Lu, L.Y.; Wood, J.L.; Minter-Dykhouse, K.; Ye, L.; Saunders, T.L.; Yu, X.; Chen, J. Polo-like kinase 1 is essential for early embryonic development and tumor suppression (2008), Mol. Cell. Biol., 28, 6870-6876.
[Crasta 2008] Crasta, K.; Lim, H.H.; Giddings, T.H.; Winey, M.; Surana, U. Inactivation of Cdh1 by synergistic action of Cdk1 and polo kinase is necessary for proper assembly of the mitotic spindle (2008), Nat. Cell Biol., 10, 665-675.
[Tamura 2009] Tamura, Y.; Simizu, S.; Muroi, M.; Takagi, S.; Kawatani, M.; Watanabe, N.; Osada, H. Polo-like kinase 1 phosphorylates and regulates Bcl-x(L) during pironetin-induced apoptosis (2009), Oncogene, 28, 107-116.
[Liu 2008] Liu, L.; Zhang, M.; Zou, P. Polo-like kinase 1 as a new target for non-Hodgkins lymphoma treatment (2008), Oncology, 74, 96-103.
[Xiang 2007] Xiang, Y.; Takeo, S.; Florens, L.; Hughes, S.E.; Huo, L.J.; Gilliland, W.D.; Swanson, S.K.; Teeter, K.; Schwartz, J.W.; Washburn, M.P.; Jaspersen, S.L.; Hawley, R.S. The inhibition of polo kinase by matrimony maintains G2 arrest in the meiotic cell cycle (2007), PLoS Biol., 5, e323.
[Nakashima 2008] Nakashima, A.; Maruki, Y.; Imamura, Y.; Kondo, C.; Kawamata, T.; Kawanishi, I.; Takata, H.; Matsuura, A.; Lee, K.S.; Kikkawa, U.; Ohsumi, Y.; Yonezawa, K.; Kamada, Y. The yeast Tor signaling pathway is involved in G2/M transition via polo-kinase (2008), PLoS ONE, 3, e2223.
[Emmitte 2009] Emmitte, K.A.; Adjabeng, G.M.; Adjebang, G.M.; Andrews, C.W.; Alberti, J.G.; Bambal, R.; Chamberlain, S.D.; Davis-Ward, R.G.; Dickson, H.D.; Hassler, D.F.; Hornberger, K.R.; Jackson, J.R.; Kuntz, K.W.; Lansing, T.J.; Mook, R.A.; Nailor, K.E.; Pobanz, M.A.; Smith, S.C.; Sung, C.M.; Cheung, M. Design of potent thiophene inhibitors of polo-like kinase 1 with improved solubility and reduced protein binding (2009), Bioorg. Med. Chem. Lett., 19, 1694-1697.
[Uckun 2010] Uckun, F.M.; Ozer, Z.; Qazi, S.; Tuel-Ahlgren, L.; Mao, C. Polo-like-kinase 1 (PLK1) as a molecular target to overcome SYK-mediated resistance of B-lineage acute lymphoblastic leukaemia cells to oxidative stress (2010), Br. J. Haematol., 148, 714-725.
[Duan 2010] Duan, Z.; Ji, D.; Weinstein, E.J.; Liu, X.; Susa, M.; Choy, E.; Yang, C.; Mankin, H.; Hornicek, F.J. Lentiviral shRNA screen of human kinases identifies PLK1 as a potential therapeutic target for osteosarcoma (2010), Cancer Lett., 293, 220-229.
[Nappi 2009] Nappi, T.C.; Salerno, P.; Zitzelsberger, H.; Carlomagno, F.; Salvatore, G.; Santoro, M. Identification of Polo-like kinase 1 as a potential therapeutic target in anaplastic thyroid carcinoma (2009), Cancer Res., 69, 1916-1923.
[Gilmartin 2009] Gilmartin, A.G.; Bleam, M.R.; Richter, M.C.; Erskine, S.G.; Kruger, R.G.; Madden, L.; Hassler, D.F.; Smith, G.K.; Gontarek, R.R.; Courtney, M.P.; Sutton, D.; Diamond, M.A.; Jackson, J.R.; Laquerre, S.G. Distinct concentration-dependent effects of the polo-like kinase 1-specific inhibitor GSK461364A, including differential effect on apoptosis (2009), Cancer Res., 69, 6969-6977.
[Gleixner 2010] Gleixner, K.V.; Ferenc, V.; Peter, B.; Gruze, A.; Meyer, R.A.; Hadzijusufovic, E.; Cerny-Reiterer, S.; Mayerhofer, M.; Pickl, W.F.; Sillaber, C.; Valent, P. Polo-like kinase 1 (Plk1) as a novel drug target in chronic myeloid leukemia: overriding imatinib resistance with the Plk1 inhibitor BI 2536 (2010), Cancer Res., 70, 1513-1523.
[Chun 2010] Chun, G.; Bae, D.; Nickens, K.; OBrien, T.J.; Patierno, S.R.; Ceryak, S. Polo-like kinase 1 enhances survival and mutagenesis after genotoxic stress in normal cells through cell cycle checkpoint bypass (2010), Carcinogenesis, 31, 785-793.
[Schmit 2009] Schmit, T.L.; Zhong, W.; Nihal, M.; Ahmad, N. Polo-like kinase 1 (Plk1) in non-melanoma skin cancers (2009), Cell Cycle, 8, 2697-2702.
[Keppner 2010] Keppner, S.; Proschak, E.; Kaufmann, M.; Strebhardt, K.; Schneider, G.; Spaenkuch, B. Biological impact of freezing Plk1 in its inactive conformation in cancer cells (2010), Cell Cycle, 9, 761-773.
[Keppner 2009] Keppner, S.; Proschak, E.; Schneider, G.; Spaenkuch, B. Identification and validation of a potent type II inhibitor of inactive polo-like kinase 1 (2009), ChemMedChem, 4, 1806-1809.
[Chopra 2010] Chopra, P.; Sethi, G.; Dastidar, S.G.; Ray, A. Polo-like kinase inhibitors: an emerging opportunity for cancer therapeutics (2010), Expert Opin. Investig. Drugs, 19, 27-43.
[Shi 2010] Shi, W.; Alajez, N.M.; Bastianutto, C.; Hui, A.B.; Mocanu, J.D.; Ito, E.; Busson, P.; Lo, K.W.; Ng, R.; Waldron, J.; OSullivan, B.; Liu, F.F. Significance of Plk1 regulation by miR-100 in human nasopharyngeal cancer (2010), Int. J. Cancer, 126, 2036-2048.
[Long 2010] Long, T.; Cailliau, K.; Beckmann, S.; Browaeys, E.; Trolet, J.; Grevelding, C.G.; Dissous, C. Schistosoma mansoni Polo-like kinase 1: A mitotic kinase with key functions in parasite reproduction (2010), Int. J. Parasitol., 40, 1075-1086.
[Vitour 2009] Vitour, D.; Dabo, S.; Ahmadi Pour, M.; Vilasco, M.; Vidalain, P.O.; Jacob, Y.; Mezel-Lemoine, M.; Paz, S.; Arguello, M.; Lin, R.; Tangy, F.; Hiscott, J.; Meurs, E.F. Polo-like kinase 1 (PLK1) regulates interferon (IFN) induction by MAVS (2009), J. Biol. Chem., 284, 21797-21809.
[Draghetti 2009] Draghetti, C.; Salvat, C.; Zanoguera, F.; Curchod, M.L.; Vignaud, C.; Peixoto, H.; Di Cara, A.; Fischer, D.; Dhanabal, M.; Andreas, G.; Abderrahim, H.; Rommel, C.; Camps, M. Functional whole-genome analysis identifies polo-like kinase 2 and poliovirus receptor as essential for neuronal differentiation upstream of the negative regulator alphaB-crystallin (2009), J. Biol. Chem., 284, 32053-32065.
[Wang 2009] Wang, W.S.; Lee, M.S.; Tseng, C.E.; Liao, I.H.; Huang, S.P.; Lin, R.I.; Li, C. Interaction between human papillomavirus type 5 E2 and polo-like kinase 1 (2009), J. Med. Virol., 81, 536-544.
[Sillibourne 2010] Sillibourne, J.E.; Tack, F.; Vloemans, N.; Boeckx, A.; Thambirajah, S.; Bonnet, P.; Ramaekers, F.C.; Bornens, M.; Grand-Perret, T. Autophosphorylation of polo-like kinase 4 and its role in centriole duplication (2010), Mol. Biol. Cell, 21, 547-561.
[Benoit 2010] Benoit, D.S.; Henry, S.M.; Shubin, A.D.; Hoffman, A.S.; Stayton, P.S. pH-responsive polymeric sirna carriers sensitize multidrug resistant ovarian cancer cells to doxorubicin via knockdown of polo-like kinase 1 (2010), Mol. Pharm., 7, 442-455.
[Andrysik 2010] Andrysik, Z.; Bernstein, W.Z.; Deng, L.; Myer, D.L.; Li, Y.Q.; Tischfield, J.A.; Stambrook, P.J.; Bahassi, E.M. The novel mouse Polo-like kinase 5 responds to DNA damage and localizes in the nucleolus (2010), Nucleic Acids Res., 38, 2931-2943.
[Park 2009] Park, J.E.; Li, L.; Park, J.; Knecht, R.; Strebhardt, K.; Yuspa, S.H.; Lee, K.S. Direct quantification of polo-like kinase 1 activity in cells and tissues using a highly sensitive and specific ELISA assay (2009), Proc. Natl. Acad. Sci. USA, 106, 1725-1730.
[Bowers 2013] Bowers, S.; Truong, A.P.; Ye, M.; Aubele, D.L.; Sealy, J.M.; Neitz, R.J.; Hom, R.K.; Chan, W.; Dappen, M.S.; Galemmo, R.A.; Konradi, A.W.; Sham, H.L.; Zhu, Y.L.; Beroza, P.; Tonn, G.; Zhang, H.; Hoffman, J.; Motter, R.; Fauss, D.; Tanaka, P.; Bova, M.P.; Ren, Z.; Tam, D.; Ruslim, L.; Baker, J.; Pandya, D.; Diep, L.; F, F.i. Design and synthesis of highly selective, orally active Polo-like kinase-2 (Plk-2) inhibitors (2013), Bioorg. Med. Chem. Lett., 23, 2743-2749.
[Labella 2011] Labella, S.; Woglar, A.; Jantsch, V.; Zetka, M. Polo kinases establish links between meiotic chromosomes and cytoskeletal forces essential for homolog pairing (2011), Dev. Cell, 21, 948-958.
[Liu 2012] Liu, D.; Davydenko, O.; Lampson, M.A. Polo-like kinase-1 regulates kinetochore-microtubule dynamics and spindle checkpoint silencing (2012), J. Cell Biol., 198, 491-499.
[Liu 2010] Liu, L.; Zhang, M.; Zou, P. Polo-like kinase 1 is essential to DNA damage recovery (2010), Leuk. Lymphoma, 51, 1079-1089.
[Holland 2012] Holland, A.J.; Fachinetti, D.; Da Cruz, S.; Zhu, Q.; Vitre, B.; Lince-Faria, M.; Chen, D.; Parish, N.; Verma, I.M.; Bettencourt-Dias, M.; Cleveland, D.W. Polo-like kinase 4 controls centriole duplication but does not directly regulate cytokinesis (2012), Mol. Biol. Cell, 23, 1838-1845.
[Johmura 2011] Johmura, Y.; Soung, N.K.; Park, J.E.; Yu, L.R.; Zhou, M.; Bang, J.K.; Kim, B.Y.; Veenstra, T.D.; Erikson, R.L.; Lee, K.S. Regulation of microtubule-based microtubule nucleation by mammalian polo-like kinase 1 (2011), Proc. Natl. Acad. Sci. USA, 108, 11446-11451.
[O'Connor 2015] O'Connor, A.; Maffini, S.; Rainey, M.D.; Kaczmarczyk, A.; Gaboriau, D.; Musacchio, A.; Santocanale, C. Requirement for PLK1 kinase activity in the maintenance of a robust spindle assembly checkpoint (2015), Biol. Open, 5, 11-19.
[Liu 2015] Liu, M.; Huang, J.; Chen, D.X.; Jiang, C. Identification of indole-3-carboxylic acids as non-ATP-competitive Polo-like kinase 1 (Plk1) inhibitors (2015), Bioorg. Med. Chem. Lett., 25, 431-434.
[Benada 2015] Benada, J.; Burdova, K.; Lidak, T.; von Morgen, P.; Macurek, L. Polo-like kinase 1 inhibits DNA damage response during mitosis (2015), Cell Cycle, 14, 219-231.
[Rawal 2016] Rawal, C.C.; Riccardo, S.; Pesenti, C.; Ferrari, M.; Marini, F.; Pellicioli, A. Reduced kinase activity of polo kinase Cdc5 affects chromosome stability and DNA damage response in S. cerevisiae (2016), Cell Cycle, 15, 2906-2919.
[Rodriguez-Rodriguez 2016] Rodriguez-Rodriguez, J.A.; Moyano, Y.; Jativa, S.; Queralt, E. Mitotic exit function of polo-like kinase Cdc5 is dependent on sequential activation by Cdk1 (2016), Cell Rep., 15, 2050-2062.
[Huang 2015] Huang, Y.; Sun, L.; Liu, N.; Wei, Q.; Jiang, L.; Tong, X.; Ye, X. Polo-like kinase 1 (Plk1) up-regulates telomerase activity by affecting human telomerase reverse transcriptase (hTERT) stability (2015), J. Biol. Chem., 290, 18865-18873.
[Park 2015] Park, C.H.; Park, J.E.; Kim, T.S.; Kang, Y.H.; Soung, N.K.; Zhou, M.; Kim, N.H.; Bang, J.K.; Lee, K.S. Mammalian polo-like kinase 1 (Plk1) promotes proper chromosome segregation by phosphorylating and delocalizing the PBIP1-CENP-Q complex from kinetochores (2015), J. Biol. Chem., 290, 8569-8581.
[Xiao 2016] Xiao, D.; Yue, M.; Su, H.; Ren, P.; Jiang, J.; Li, F.; Hu, Y.; Du, H.; Liu, H.; Qing, G. Polo-like kinase-1 regulates Myc stabilization and activates a feedforward circuit promoting tumor cell survival (2016), Mol. Cell, 64, 493-506.
[Lera 2016] Lera, R.F.; Potts, G.K.; Suzuki, A.; Johnson, J.M.; Salmon, E.D.; Coon, J.J.; Burkard, M.E. Decoding Polo-like kinase 1 signaling along the kinetochore-centromere axis (2016), Nat. Chem. Biol., 12, 411-418.
[Ritter 2016] Ritter, A.; Friemel, A.; Kreis, N.N.; Louwen, F.; Yuan, J. Impact of Polo-like kinase 1 inhibitors on human adipose tissue-derived mesenchymal stem cells (2016), Oncotarget, 6, 6641-6655.
[Carmena 2014] Carmena, M.; Lombardia, M.O.; Ogawa, H.; Earnshaw, W.C. Polo kinase regulates the localization and activity of the chromosomal passenger complex in meiosis and mitosis in Drosophila melanogaster (2014), Open Biology, 4, 140162.
[Wu 2016] Wu, J.; Ivanov, A.I.; Fisher, P.B.; Fu, Z. Polo-like kinase 1 induces epithelial-to-mesenchymal transition and promotes epithelial cell motility by activating CRAF/ERK signaling (2016), eLife, 5, e10734 .
[Pintard 2018] Pintard, L.; Archambault, V. A unified view of spatio-temporal control of mitotic entry Polo kinase as the key (2018), Open Biology, 8, 180114 .
[Olafsson 2020] Olafsson, G.; Thorpe, P.H. Polo kinase recruitment via the constitutive centromere-associated network at the kinetochore elevates centromeric RNA (2020), PLoS Genet., 16, e1008990 .
[Long 2016] Long, T.; Neitz, R.J.; Beasley, R.; Kalyanaraman, C.; Suzuki, B.M.; Jacobson, M.P.; Dissous, C.; McKerrow, J.H.; Drewry, D.H.; Zuercher, W.J.; Singh, R.; Caffrey, C.R. Structure-bioactivity relationship for benzimidazole thiophene inhibitors of polo-like kinase 1 (PLK1), a potential drug target in Schistosoma mansoni (2016), PLoS Negl. Trop. Dis., 10, e0004356 .